Candidate Homo sapiens genes, from OCR of the figure and alias matching: QPRT, NAPRT, NAMPT

Caption: NAD+ biosynthesis and salvage pathways. NAD+ is a critical metabolite for numerous metabolic processes, and both de novo biosynthesis and salvage of NAD+ byproducts are important for maintaining overall pools of NAD. Importantly, both the sirtuins and PARPs consume NAD+ and produce nicotinamide as a byproduct, which suggests that the salvage pathway is particularly important when considering the function of these enzymes. NaPRT, nicotinic acid phosphoribosyl transferase; NMNAT, nicotinic acid/nicotinamide mononucleotide adenylyltransferase; QPRT, quinolinate phosphoribosyl transferase.
Paper: The Redox Basis of Epigenetic Modifications: From Mechanisms to Functional Consequences. Anthony R. Cyr, et al. Antioxid Redox Signal. 2011 Jul 15;15(2):551-589. PMC3118659, FIG. 13
Pathway figure: NAD+ biosynthesis and salvage pathways
